Regulated entity: SEC24A
Type: protein
Organism: Homo sapiens
Identifier: O95486
Protein name: Protein transport protein Sec24A

Curated causal relations that act on it:
1. SAR1A (Small COPII coat GTPase SAR1A) up-regulates the quantity of SEC24A by binding; target in COPII vesicle.
  Evidence (PMID 30605680): Biogenesis of COPII vesicles is initiated by the activation of the small guanosine triphosphate (GTP)-binding protein secretion-associated Ras-related protein 1 (Sar1) at specialized subdomains of the ER, called ER exit sites (ERES) or transitional ER (tER). Membrane-bound Sar1 then recruits the inner COPII coat subcomplex, the Sec23/24 heterodimer.